Pathway: L-lysine biosynthesis via DAP pathway
Organism: Yersinia pestis bv. Antiqua (strain Angola)

Class: Amino-acid biosynthesis

Sub-pathway: (S)-tetrahydrodipicolinate from L-aspartate
Step 4 of 4: 4-hydroxy-tetrahydrodipicolinate reductase, gene dapB (YpAngola_A0785), UniProt A9R003, EC 1.17.1.8
  (S)-2,3,4,5-tetrahydrodipicolinate + NAD(+) + H2O = (2S,4S)-4-hydroxy-2,3,4,5-tetrahydrodipicolinate + NADH + H(+) [RHEA:35323]
  (S)-2,3,4,5-tetrahydrodipicolinate + NADP(+) + H2O = (2S,4S)-4-hydroxy-2,3,4,5-tetrahydrodipicolinate + NADPH + H(+) [RHEA:35331]
  Location: Cytoplasm
  Evidence for the pathway: by sequence model

Sub-pathway: LL-2,6-diaminopimelate from (S)-tetrahydrodipicolinate (succinylase route)
Step 1 of 3: 2,3,4,5-tetrahydropyridine-2,6-dicarboxylate N-succinyltransferase, gene dapD (YpAngola_A3438), UniProt A9R398, EC 2.3.1.117
  (S)-2,3,4,5-tetrahydrodipicolinate + succinyl-CoA + H2O = (S)-2-succinylamino-6-oxoheptanedioate + CoA [RHEA:17325]
  Location: Cytoplasm
  Evidence for the pathway: by sequence model
Step 3 of 3: Succinyl-diaminopimelate desuccinylase, gene dapE (YpAngola_A3141), UniProt A9R2H7, EC 3.5.1.18
  N-succinyl-(2S,6S)-2,6-diaminopimelate + H2O = (2S,6S)-2,6-diaminopimelate + succinate [RHEA:22608]
  Cofactors: Zn(2+), Co(2+)
  Evidence for the pathway: by sequence model

Sub-pathway: DL-2,6-diaminopimelate from LL-2,6-diaminopimelate
Step 1 of 1: Diaminopimelate epimerase, gene dapF (YpAngola_A0541), UniProt A9R8K5, EC 5.1.1.7
  (2S,6S)-2,6-diaminopimelate = meso-2,6-diaminopimelate [RHEA:15393]
  Location: Cytoplasm
  Evidence for the pathway: by sequence model
